Ligand: Cripto
Organism: Mus musculus
Protein name: Teratocarcinoma-derived growth factor

Receptors in cell-cell communication lists:
Acvr1b (Activin receptor type-1B): listed by Cain 2020, ConnectomeDB2025, OmniPath ligrecextra, Skelly 2018, Yuzwa 2016; stimulation; PMID 11485994, 11909953, 19035567, 28126904, 19874624
Acvr1c (Activin receptor type-1C): listed by Cain 2020, ConnectomeDB2025, OmniPath ligrecextra, Skelly 2018, Yuzwa 2016; PMID 11485994
Acvr2a (Activin receptor type-2A): listed by Cain 2020, ConnectomeDB2025, OmniPath ligrecextra, Skelly 2018; inhibition; PMID 12682303
Acvr2b (Activin receptor type-2B): listed by Cain 2020, ConnectomeDB2025, OmniPath ligrecextra, Skelly 2018; inferred from the human pair; PMID 12682303, 19035567
Gpc1 (Glypican-1): listed by Cain 2020, ConnectomeDB2025, OmniPath ligrecextra, Skelly 2018; inferred from the human pair; PMID 12649175, 19013461
Cdon (Cell adhesion molecule-related/down-regulated by oncogenes): listed by ConnectomeDB2025; inferred from the human pair; PMID 32876567
Egfr (Epidermal growth factor receptor): listed by OmniPath ligrecextra
Lrp2 (Low-density lipoprotein receptor-related protein 2): listed by ConnectomeDB2025; inferred from the human pair; PMID 32876567
Smad3 (SMAD family member 3): listed by OmniPath ligrecextra; PMID 32196115
Tgfbr1 (TGF-beta receptor type-1): listed by ConnectomeDB2025; inferred from the human pair; PMID 28126904